MNXR163392: CDP-ribitol:4-O-[(2R)-1-glycerophospho]-N-acetyl-beta-D-mannosaminyl-(1->4)-N-acetyl-alpha-D-glucosaminyl-diphospho-ditrans,octacis-undecaprenol ribitylphosphotransferase

Reaction: CDP-L-ribitol + 4-O-[(2R)-1-Glycerophospho]-N-acetyl-beta-D-mannosaminyl-(1->4)-N-acetyl-alpha-D-glucosaminyl-diphospho-ditrans,octacis-undecaprenol = CMP + 4-O-[1-D-Ribitylphospho-(2R)-1-glycerophospho]-N-acetyl-beta-D-mannosaminyl-(1->4)-N-acetyl-alpha-D-glucosaminyl-diphospho-ditrans,octacis-undecaprenol
Mass and charge balanced.
Compounds:
- CDP-L-ribitol (MNXM1092685; chebi:57608), C14H23N3O15P2, charge -2, SMILES NC1=NC(=O)N([C@@H]2O[C@H](COP(=O)([O-])OP(=O)([O-])OC[C@@H](O)[C@@H](O)[C@@H](O)CO)[C@@H](O)[C@H]2O)C=C1
- 4-O-[(2R)-1-Glycerophospho]-N-acetyl-beta-D-mannosaminyl-(1->4)-N-acetyl-alpha-D-glucosaminyl-diphospho-ditrans,octacis-undecaprenol (MNXM166462; keggC:C21464), C74H125N2O22P3, charge 0, SMILES CC(=O)N[C@@H]1[C@H](O[C@H]2[C@H](O)[C@@H](NC(C)=O)[C@@H](OP(=O)(O)OP(=O)(O)OC/C=C(/C)CC/C=C(/C)CC/C=C(/C)CC/C=C(/C)CC/C=C(/C)CC/C=C(/C)CC/C=C(/C)CC/C=C(/C)CC/C=C(\C)CC/C=C(\C)CCC=C(C)C)O[C@@H]2CO)O[C@H](CO)[C@@H](OP(=O)(O)OC[C@H](O)CO)[C@@H]1O
- CMP (MNXM1103302; chebi:60377), C9H12N3O8P, charge -2, SMILES NC1=NC(=O)N([C@@H]2O[C@H](COP(=O)([O-])[O-])[C@@H](O)[C@H]2O)C=C1
- 4-O-[1-D-Ribitylphospho-(2R)-1-glycerophospho]-N-acetyl-beta-D-mannosaminyl-(1->4)-N-acetyl-alpha-D-glucosaminyl-diphospho-ditrans,octacis-undecaprenol (MNXM814649; keggC:C21503), C79H136N2O29P4, charge 0, SMILES CC(=O)N[C@@H]1[C@H](O[C@H]2[C@H](O)[C@@H](NC(C)=O)[C@@H](OP(=O)(O)OP(=O)(O)OC/C=C(/C)CC/C=C(/C)CC/C=C(/C)CC/C=C(/C)CC/C=C(/C)CC/C=C(/C)CC/C=C(/C)CC/C=C(/C)CC/C=C(\C)CC/C=C(\C)CCC=C(C)C)O[C@@H]2CO)O[C@H](CO)[C@@H](OP(=O)(O)OC[C@H](O)COP(=O)(O)OC[C@@H](O)[C@@H](O)[C@@H](O)CO)[C@@H]1O
EC numbers: 2.7.8.46 (teichoic acid ribitol-phosphate primase)

The same reaction in each source database:
- KEGG R11613 (CDP-ribitol:4-O-[(2R)-1-glycerophospho]-N-acetyl-beta-D-mannosaminyl-(1->4)-N-acetyl-alpha-D-glucosaminyl-diphospho-ditrans,octacis-undecaprenol ribitylphosphotransferase): CDP-ribitol + 4-O-[(2R)-1-Glycerophospho]-N-acetyl-beta-D-mannosaminyl-(1->4)-N-acetyl-alpha-D-glucosaminyl-diphospho-ditrans,octacis-undecaprenol <=> CMP + 4-O-[1-D-Ribitylphospho-(2R)-1-glycerophospho]-N-acetyl-beta-D-mannosaminyl-(1->4)-N-acetyl-alpha-D-glucosaminyl-diphospho-ditrans,octacis-undecaprenol
